Organism: Phenylobacterium zucineum HLK1
Source: RegPrecise 3
Regulator type: Transcription factor
Size: 1 genes in 1 operons
Method: comparative genomics reconstruction; positions are relative to the first gene's start codon

Regulated operons:
- COG2364. Site: AAGGCCACGCT-(4)-CGACTGGACCT-(7)-AAGGCCAGTTG at -60 (score 12.4). Genes: COG2364 (PHZ_c3114): Predicted membrane protein.

Regulon: PdxR3 regulon
Biological process: Pyridoxine/pyridoxal homeostasis
Regulator family: GntR/MocR
Regulator locus tag: PHZ_c3113
Regulog: PdxR3 - Caulobacterales
